EC 1.14.15.3: alkane 1-monooxygenase (BRENDA) (part 1 of 5)
Reaction: Octane + reduced rubredoxin + O2 + 2 H+ = 1-Octanol + oxidized rubredoxin + H2O
Class: Oxidoreductases > Acting on paired donors, with incorporation or reduction of molecular oxygen > With reduced iron-sulfur protein as one donor, and incorporation of one atom of oxygen into the other donor
Synonyms: More, alkane 1-hydrolase, omega-hydrolase, fatty acid omega-hydrolase, alkane monooxygenase, 1-hydroxylase, alkane hydroxylase, CYP4AII, CYPIVA1, CYPIVA11, CYPIVA2, CYPIVA3, CYPIVA5, CYPIVA6, CYPIVA7, Fatty acid omega-hydroxylase, Lauric acid omega-hydroxylase, P-450 HK omega, P450-HL-omega, P452, CYP4A11, alkane omega-hydroxylase, Gpo1, CYP4A, cytochrome P-450 omega-hydroxylase, CYP omega-hydroxylase, CYP153A, cytochrome P450 alkane hydroxylase, butane monooxygenase, BMO, alkane mono-oxygenase, AlkB, FA omega-hydroxylase, cytochrome P450-dependent fatty acid omega-hydroxylase, CYP94A1, propane monooxygenase, methane monooxygenase, hexane hydroxylase, cytochrome P450 omega hydroxylase, CYP omega hydroxylase, male-specific fatty acid omega-hydroxylase, SXE1, sex-specific enzyme 1, CYP4d21, CYP450 omega-hydroxylase, omega-hydroxylase, CYP450 4A omega-hydroxylase, CYP86A1, CYP86B1, very long chain fatty acid hydroxylase, CYP4 P450, CYPA11 P450, CYP4A10, CYP4A14, omega hydroxylase, diiron omega-hydroxylase, AlkB1, AlkB2, CYP153 homologue, AlmA-like alkane hydroxylase, AlmA, AlkW1, AlkW2, medium-chain alkane hydroxylase, Rieske-type alkane monooxygenase, Prm1ABCD, Prm2ABCD, Cyp153, MAH1-1, MAH1-2, alkane-1-monooxygenase 2, alkane-1-monooxygenase 1, UAM-Ps1, CYP153D17
BRENDA pathways: octane oxidation
MetaCyc pathways: alkane oxidation; methane oxidation to methanol I; nitrite-dependent anaerobic methane oxidation; octane oxidation
KEGG pathways: Fatty acid degradation; Microbial metabolism in diverse environments

Protein in Pseudomonas putida: grown in medium containing dicyclopropylketone [Smith 2004]; studied in [Rojo 2005, van Beilen 2005a, Johnson 2006, Bertrand 2005, Ramu 2011, Alonso 2012, Alonso 2014, Tsai 2017]; formerly Pseudomonas oleovorans, strain PpG6, only 1 isoform of enzyme arranged in a complex [Nieder 1975]; alkB (Q9WWW6) (gene alkB) [Xie 2011]; alkB (Q9WWW6) [de Sousa 2017]
Natural substrates and products in Pseudomonas putida: n-alkane + NAD(P)H + H+ + O2 -> n-alkanol + NAD(P)+ + H2O [Smith 2004, van Beilen 2005a]; n-alkane + NAD(P)H + H+ + O2 -> n-alkanol + NAD(P)+ + H2O (possible role in compensating low hydrocarbon concentrations) [Rojo 2005]; physiological role of enzyme complex is to initiate the monoterminal oxidation of alkane chains [Nieder 1975]; n-alkane + NADPH + H+ + O2 -> n-alkanol + NADP+ + H2O [Johnson 2006]; octane + reduced rubredoxin + O2 -> 1-octanol + oxidized rubredoxin + H2O [Alonso 2012]
Substrates and products in Pseudomonas putida: ethyl tert-butyl ether + NAD(P)H + H+ + O2 -> tert-butyl-alcohol + NAD(P)+ + H2O + acetaldehyde [Smith 2004]; methyl tert-butyl ether + NAD(P)H + H+ + O2 -> tert-butyl-alcohol + NAD(P)+ + H2O [Smith 2004]; methyl tert-butyl ether + NAD(P)H + H+ + O2 -> tert-butyl-alcohol + NAD(P)+ + H2O + formaldehyde [Smith 2004]; tert-amyl methyl ether + NAD(P)H + H+ + O2 -> tert-amyl-alcohol + NAD(P)+ + H2O + formaldehyde [Smith 2004]; n-alkane + NAD(P)H + H+ + O2 -> n-alkanol + NAD(P)+ + H2O (oxidizes C5-C12 alkanes) [Rojo 2005]; n-alkane + NAD(P)H + H+ + O2 -> n-alkanol + NAD(P)+ + H2O (native strain oxidizes C6-C13 alkanes) [van Beilen 2005a]; n-butane + NADPH + H+ + O2 -> n-butanol + NADP+ + H2O [Johnson 2006]; propane + NADPH + H+ + O2 -> propanol + NADP+ + H2O [Johnson 2006]; 1,1-diethylcyclopropane + NADPH + H+ + O2 -> ? [Bertrand 2005]; does not catalyze the hydroxylation of 1,1-dimethylcyclopropane or 1,1,2,2-tetramethylcyclopropane [Bertrand 2005]; norcarane + NADPH + H+ + O2 -> ? [Bertrand 2005]; spirooctane + NADPH + H+ + O2 -> ? [Bertrand 2005]; AlkB, a nonheme diiron monooxygenase, performs regioselectibe hydroxylation of gem-difluorinated octanes, synthesis of 2,2-, 3,3- and 4,4-difluorooctan-1-ols from 1-octanal and 2-, 3-, 4-octanones, NMR and GC/MS product analysis, overview. Reactions of AlkB with 3,3- and 4,4-difluorooctanes and 1,1,1-trifluoroctane, synthesis of 2,2-, 3,3- 4,4-difluorooctan-1-ols, and of 8,8-, 7,7-, 6,6- and 5,5-difluorooctan-1-ols, overview [Ramu 2011]; 1-octene + reduced rubredoxin + O2 -> 1,2-epoxyoctane + oxidized rubredoxin + H2O (epoxidation reaction catalysed by AlkB) [Xie 2011]; 2 1-octyne + 2 NADH + 2 H+ + 2 O2 -> 1-octanoic acid + 7-octynoic acid + 2 NAD+ + 2 H2O [Alonso 2014]; n-octane + NADH + H+ + O2 -> n-octanol + NAD+ + H2O [Alonso 2014]; n-butane + reduced rubredoxin + O2 -> 1-butanol + oxidized rubredoxin + H2O [Tsai 2017]; n-octane + reduced rubredoxin + O2 -> n-octanol + oxidized rubredoxin + H2O [Tsai 2017]; n-propane + reduced rubredoxin + O2 -> 1-propanol + oxidized rubredoxin + H2O [Tsai 2017]
Cofactors in Pseudomonas putida: NAD(P)H [Smith 2004, Rojo 2005, van Beilen 2005a]; NADPH [Johnson 2006, Bertrand 2005]; rubredoxin (endogenous, recombinantly expressed in Escherichia coli TG10 cells) [Xie 2011]; rubredoxin [Alonso 2012]
Metals and ions in Pseudomonas putida: Fe2+ (a nonheme diiron monooxygenase) [Ramu 2011]
Inhibitors (-) in Pseudomonas putida: 1,7-octadiyne (inhibits oxidation of methyl tert-butyl ether; putative mechanism-based inactivator, strongly inhibitory at 0.1% (v/v)) [Smith 2004]; n-alkanes (C5-C10 inhibits oxidation of methyl tert-butyl ether, weaker inhibition at longer chain length) [Smith 2004]; n-butane (inhibits oxidation of methyl tert-butyl ether) [Smith 2004]; n-decane (0.1% (v/v)) [Smith 2004]; n-dodecane (0.1% (v/v)) [Smith 2004]; n-heptane (0.1% (v/v)) [Smith 2004]; n-hexane (0.1% (v/v)) [Smith 2004]; n-nonane (0.1% (v/v)) [Smith 2004]; n-octane (0.1% (v/v)) [Smith 2004]; n-pentane (0.1% (v/v)) [Smith 2004]; propane (inhibits oxidation of methyl tert-butyl ether) [Smith 2004]; 1-octyne (acts as a mechanism-based inhibitor of AlkB) [Alonso 2012]; n-decyl-beta-D-maltopyranoside [Alonso 2012]; n-dodecyl-beta-D-maltopyranoside [Alonso 2012]; n-dodecyl-N,N-dimethylamine-n-oxide [Alonso 2012]; octyl glucose neopentyl glycol [Alonso 2012]; 1-octyne (irreversible inhibition, oxidation product hexylketene or its equivalent, covalently binds to AlkB) [Alonso 2014]
Ki in Pseudomonas putida: 0.037 mM for n-butane (inhibits oxidation of methyl tert-butyl ether) [Smith 2004]; 0.192 mM for propane (inhibits oxidation of methyl tert-butyl ether) [Smith 2004]
KM in Pseudomonas putida: 0.2 mM for 1-octene (pH 7.4, 30°C, recombinant enzyme) [Xie 2011]
Specific activity in Pseudomonas putida: 0.00012 µmol/min/mg (using ethyl tert-butyl ether as a substrate) [Smith 2004]; 0.00313 µmol/min/mg (using tert-amyl methyl ether as a substrate) [Smith 2004]; 0.0077 µmol/min/mg (pH 7.0, 30°C) [Smith 2004]; 0.00773 µmol/min/mg (using methyl tert-butyl ether as a substrate) [Smith 2004]
Function in Pseudomonas putida: AlkB contains a nonheme diiron center as a catalytic site [Ramu 2011]; physiological function (the alkane hydroxylase system of Pseudomonas putida GPo1 allows it to use alkanes as the sole source of carbon and energy. The alkane hydroxylase system of Pseudomonas putida GPo1 comprises three protein components: AlkB, soluble NADH-rubredoxin reductase, and soluble electron transfer protein rubredoxin. AlkB transfers one oxygen atom from O2 to the alkane molecule, while the other oxygen is reduced to H2O using the electrons provided by NADH-rubredoxin reductase via rubredoxin) [Alonso 2012]; physiological function (one rubredoxin AlkG with two Fe-4S electron transfer centres can bind with two membrane-bound AlkB to form an AlkG:2AlkB adduct, facilitating an efficient conversion of n-octane to 1-octanol. the specific activity among all chain length linear alkanes tested varies, there is no particular relationship between the specific activity and the chain length of alkanes) [Tsai 2017]
Localisation in Pseudomonas putida: membrane [Rojo 2005, van Beilen 2005a, Alonso 2014]; membrane (integral membrane-bound protein) [Ramu 2011]; membrane (AlkB is an integral membrane monooxygenase) [Xie 2011]; membrane (AlkB is the integral membrane component of the Pseudomonas putida alkane hydroxylase system) [Alonso 2012]
Source tissue in Pseudomonas putida: culture condition:dicyclopropylketone-grown cell [Smith 2004]; culture condition:n-octane-grown cell [Smith 2004]; the alkane hydroxylase system of Pseudomonas putida GPo1 allows it to use alkanes as the sole source of carbon and energy [Alonso 2012]
Variants in Pseudomonas putida: H273A (no activity) [van Beilen 2005a]; H273Q (no activity) [van Beilen 2005a]; W55C (prefers C11-C13 alkanes as growth substrates) [van Beilen 2005a]; W55S (prefers C11-C13 alkanes as growth substrates) [van Beilen 2005a]; development of a whole-cell biotransformation system expressing AlkB in Escherichia coli to regioselectively synthesize 2,2-, 3,3- and 4,4-difluorooctan-1-ols, from simple and inexpensive starting materials, method evaluation, overview [Ramu 2011]; K18A (complete loss of activity, mutant protein display an altered secondary structure and decreased melting temperature) [Alonso 2014]; K193A (5-20% loss of activity) [Alonso 2014]; K359A (5-20% loss of activity) [Alonso 2014]
Subunits in Pseudomonas putida: x * 44000-46000, recombinant StrepII-tagged AlkB, SDS-PAGE [Xie 2011]; x * 46000, recombinant Strep-tagged AlkB, SDS-PAGE [Alonso 2012]; the physiologically active form of membrane-embedded AlkB may be a multimer, the monomeric form of AlkB produced by purification in n-decyl-beta-D-maltopyranoside, n-dodecyl-beta-D-maltopyranoside, octyl glucose neopentyl glycol, and n-dodecyl-N,N-dimethylamine-N-oxide is largely inactive. In contrast, detergents that do not disrupt the AlkB oligomeric state, i.e. decyl maltose neopentyl glycol, lauryl maltose neopentyl glycol, and octaethylene glycol monododecyl ether, preserve the enzyme activity at a level close to that of the detergent-free control sample [Alonso 2012]; trimer (AlkB reconstituted into a lipid bilayer forms trimers) [Alonso 2012]
Molecular weight in Pseudomonas putida: 46000 Da (x * 46000, recombinant Strep-tagged AlkB, SDS-PAGE) [Alonso 2012]
pH optimum in Pseudomonas putida: 7.4 (assay at) [Xie 2011]; 8 (assay at) [Alonso 2012]
Temperature optimum in Pseudomonas putida: 30 °C (assay at) [Xie 2011]; 22 °C (assay at room temperature) [Alonso 2012]
Thermal stability in Pseudomonas putida: 65 °C (purified recombinant enzyme, 15 min, inactivation) [Alonso 2012]; 71.2 °C (melting temperature, mutant K18A) [Alonso 2014]; 74.5 °C (melting temperature, wild-type) [Alonso 2014]; 75.3 °C (melting temperature, mutant K359A) [Alonso 2014]; 78.7 °C (melting temperature, mutant K193A) [Alonso 2014]
Crystal structure in Pseudomonas putida: 2D crystallization [Alonso 2012]; molecular modeling of the transmembrane domain [Alonso 2014]; homology miodeling of structure and docking of octane, octanol and 1-octyne. Residues Ala53, Trp55, Val15 and Tyr339 of AlkB are involved in the octane uptake/binding, octanol binding/exit, and the 1-octyne uptake/binding [de Sousa 2017]
Cloning in Pseudomonas putida: expressed in Pseudomonas fluorescence KOB2delta1 [van Beilen 2005a]; gene alkB, expression of C-terminally StrepII-tagged AlkB in membranes of Escherichia coli strain NovaBlue [Xie 2011]; gene alkB, expression of Strep-tagged enzyme in Escherichia coli strains BL21(DE3), C41(DE3), Rosetta-2(DE3), pLysS, and BL21-CondonPlus(DE3)-RIPL under different growth conditions [Alonso 2012]
Purification in Pseudomonas putida: recombinant C-terminally StrepII-tagged AlkB from membranes of Escherichia coli strain NovaBlue by detergent solubilization, and Strep-tag affinity chromatography [Xie 2011]; recombinant Strep-tagged enzyme from Escherichia coli strains BL21(DE3), C41(DE3), Rosetta-2(DE3), pLysS, and BL21-CondonPlus(DE3)-RIPL by Strep-tag affinity chromatography, ultrafiltration, and gel filtration [Alonso 2012]
Application in Pseudomonas putida: the enzyme is useful in a whole-cell biotransformation system by recombinant expression in Escherichia coli to regioselectively synthesize 2,2-, 3,3- and 4,4-difluorooctan-1-ols, from simple and inexpensive starting materials, method evaluation, overview [Ramu 2011]; environmental protection (the enzyme has a tremendous biotechnological potential as a biocatalyst and promising application in the bioremediation of oil-contaminated environments) [Xie 2011]; synthesis (bacterial alkane hydroxylases have tremendous potential as biocatalysts for the stereo- and regioselective transformation of a wide range of chemically inert unreactive alkanes into valuable reactive chemical precursors) [Alonso 2012]; synthesis (electrocatalytic conversion from alkanes to alcohols mediated by AlkB using a rubredoxin AlkG immobilized screen-printed carbon electrode. As electrons can be transferred from the reduced AlkG to AlkB in a two-phase manner, electrocatalytic conversion from alkanes to alcohols can be applied. Use for conversion of gaseous propane and n-butane to 1-propanol and 1-butanol, respectively) [Tsai 2017]
Names used in Pseudomonas putida: alkane hydroxylase [Smith 2004, Johnson 2006, Ramu 2011]; part of the alkane hydroxylase system containing of the membrane bound alkane 1-monooxygenase, and the soluble rubredoxin and rubredoxin reductase [Rojo 2005]; AlkB [Bertrand 2005, Ramu 2011, Xie 2011, Alonso 2012, Alonso 2014, de Sousa 2017]; diiron omega-hydroxylase [Ramu 2011]; medium-chain alkane hydroxylase [Alonso 2012]; Gpo1 [Alonso 2014]

Protein in Pseudomonas oleovorans: studied in [Peterson 1967, McKenna 1970, Ruettiger 1974, Ruettinger 1977, Griffith 1978, May 1990, Shanklin 2003]
Natural substrates and products in Pseudomonas oleovorans: n-alkane + NAD(P)H + H+ + O2 -> n-alkanol + NAD(P)+ + H2O [Peterson 1967, McKenna 1970, Ruettiger 1974, Ruettinger 1977, Griffith 1978, May 1990]; n-alkane + NADPH + H+ + O2 -> n-alkanol + NADP+ + H2O (initial activation of alkanes) [Shanklin 2003]
Substrates and products in Pseudomonas oleovorans: decane + reduced rubredoxin + O2 + H+ <=> 1-decanol + oxidized rubredoxin + H2O [Peterson 1967]; hexane + reduced rubredoxin + O2 + H+ <=> 1-hexanol + oxidized rubredoxin + H2O [Peterson 1967]; n-alkane + NAD(P)H + H+ + O2 -> n-alkanol + NAD(P)+ + H2O (rubredoxin is electron carrier) [Peterson 1967, McKenna 1970, Ruettiger 1974, Ruettinger 1977, Griffith 1978, May 1990]; n-octane + reduced rubredoxin + O2 -> n-octanol + oxidized rubredoxin + H2O [Peterson 1967]; 2,5-dimethylhexane + NADH + H+ + O2 -> ? [McKenna 1970, Griffith 1978]; cyclohexane + NADH + H+ + O2 -> cyclohexanol + NAD+ + H2O [McKenna 1970, Griffith 1978]; fatty acid + NAD(P)H + H+ + O2 -> omega-hydroxy fatty acid + NAD(P)+ + H2O (chain length C6-C11, maximal activity with heptanoate) [McKenna 1970]; heptanoate + NADPH + H+ + O2 <=> ? (59% activity compared to octane) [McKenna 1970]; hexanoate + NADPH + H+ + O2 <=> ? (25% activity compared to octane) [McKenna 1970]; lauric acid + NAD(P)H + H+ + O2 -> 12-hydroxydodecanoic acid + NAD(P)+ + H2O [McKenna 1970]; lecithin + NADH + H+ + O2 -> ? [McKenna 1970]; methylcyclohexane + NADH + H+ + O2 -> ? [McKenna 1970, Griffith 1978]; monoolein + NADH + H+ + O2 -> 18-hydroxyoctadec-9-enoic acid 2,3-dihydroxypropyl ester + NAD+ + H2O [McKenna 1970]; n-alkane + NAD(P)H + H+ + O2 -> n-alkanol + NAD(P)+ + H2O (chain length C6-C16, maximal activity with n-octane) [McKenna 1970]; nonanoate + NADPH + H+ + O2 <=> ? (25% activity compared to octane) [McKenna 1970]; phosphatidylethanolamine + NADH + H+ + O2 -> ? [McKenna 1970]; phosphatidylserine + NADH + H+ + O2 -> ? [McKenna 1970]; fatty acid + NAD(P)H + H+ + O2 -> omega-hydroxy fatty acid + NAD(P)+ + H2O [Ruettiger 1974, Ruettinger 1977]; 1,7-octadiene + NADH + H+ + O2 -> 1,2-epoxy-7-octene + NAD+ + H2O (epoxidation of simple, aliphatic terminal olefins) [Ruettinger 1977, Griffith 1978, May 1990]; fatty acid + NAD(P)H + H+ + O2 -> omega-hydroxy fatty acid + NAD(P)+ + H2O (chain length C6-C14) [Griffith 1978]; n-alkane + NAD(P)H + H+ + O2 -> n-alkanol + NAD(P)+ + H2O (chain length C6-C14) [Griffith 1978]; the enzyme also catalyzes the oxygenative O-demethylation of ethers, the sulfoxidation of methyl sulfides and the stereoselective epoxidation of terminal olefins [May 1990]; n-alkane + NADPH + H+ + O2 -> n-alkanol + NADP+ + H2O [Shanklin 2003]
Cofactors in Pseudomonas oleovorans: NADH (hydroxylation needs also a NADH-dependent bacterial reductase) [Peterson 1967, McKenna 1970, Ruettiger 1974, Ruettinger 1977, Griffith 1978]; NADH [May 1990]; NADPH [Shanklin 2003]
Metals and ions in Pseudomonas oleovorans: Fe (non-heme iron protein) [Peterson 1967, McKenna 1970, Ruettiger 1974]; Fe (1 atom Fe per 42000 g/mol peptide) [Ruettiger 1974, Ruettinger 1977, Griffith 1978]; Cu (0.03 atoms per 42000 g/mol peptide) [Ruettinger 1977]; Iron (required, diiron enzyme) [Shanklin 2003]
Activators (+) in Pseudomonas oleovorans: Phospholipid (enhances enzyme activity) [Ruettiger 1974]
Inhibitors (-) in Pseudomonas oleovorans: KCN (reversible inhibitor) [Ruettinger 1977, Griffith 1978]
KM in Pseudomonas oleovorans: 0.58 mM for decane [Peterson 1967]; 0.77 mM for Octane [Peterson 1967]; 6 mM for hexane [Peterson 1967]; 0.032 mM for laurate [McKenna 1970]; 0.69 mM for Nonanoate [McKenna 1970]; 5.2 mM for Heptanoate [McKenna 1970]; 22 mM for hexanoate [McKenna 1970]
Specific activity in Pseudomonas oleovorans: 596 µmol/min/mg [McKenna 1970]; 0.59 µmol/min/mg [Ruettiger 1974]; 1.23 µmol/min/mg (hydroxylation of octane) [Ruettinger 1977]; 1.75 µmol/min/mg (epoxidation of 1,7-octadiene) [Ruettinger 1977]; 2 µmol/min/mg [Griffith 1978]; 0.57 µmol/min/mg (H318A mutant enzyme, 22°C) [Shanklin 2003]; 0.67 µmol/min/mg (H308A mutant enzyme, 22°C) [Shanklin 2003]; 1.11 µmol/min/mg (H163A mutant enzyme, 22°C) [Shanklin 2003]; 2.03 µmol/min/mg (native enzyme, 22°C) [Shanklin 2003]
Localisation in Pseudomonas oleovorans: cell membrane (membrane-bound enzyme, needs 20 molecules phospholipid per polypeptide chain) [Ruettinger 1977, Griffith 1978]; membrane [Shanklin 2003]
Post-translational modification in Pseudomonas oleovorans: glycoprotein (5% carbohydrate) [Ruettinger 1977]
Variants in Pseudomonas oleovorans: H138A (no activity) [Shanklin 2003]; H142A (no activity) [Shanklin 2003]; H163A (~50% of activity) [Shanklin 2003]; H168A (no activity) [Shanklin 2003]; H172A (no activity) [Shanklin 2003]; H173A (no activity) [Shanklin 2003]; H181A (no activity) [Shanklin 2003]; H308A (~30% of activity) [Shanklin 2003]; H312A (no activity) [Shanklin 2003]; H315A (no activity) [Shanklin 2003]; H316A (no activity) [Shanklin 2003]; H318A (~25% of activity) [Shanklin 2003]
Subunits in Pseudomonas oleovorans: x * 42000, SDS-PAGE [McKenna 1970, Ruettiger 1974]; x * 40100, amino acid composition [Ruettinger 1977]
Molecular weight in Pseudomonas oleovorans: 42000 Da (x * 42000, SDS-PAGE) [McKenna 1970, Ruettiger 1974]; 2000000 Da (gel filtration) [McKenna 1970]; 2000000 Da [Ruettiger 1974]; 40100 Da (x * 40100, amino acid composition) [Ruettinger 1977]
pH optimum in Pseudomonas oleovorans: 7.5 (potassium phosphate buffer) [Peterson 1967]; 7.5 (Tris buffer) [McKenna 1970]; 7.4 (assay conditions) [Griffith 1978]
pH range in Pseudomonas oleovorans: 6.7-7.5 (laurate hydroxylation in Tris buffer) [McKenna 1970]
Temperature optimum in Pseudomonas oleovorans: 30 °C (assay conditions) [Ruettiger 1974, Griffith 1978]
Stability in Pseudomonas oleovorans: treatment with 0.1 M EDTA and 0.1 M dithionite reduces activity to 10% [Ruettiger 1974]; treatment with sodium cholate and subsequent precipitation with ammonium sulfate reduces activity to 40% [Ruettiger 1974]; after 24 h 15 mM EDTA 60% activity and iron retained [Ruettinger 1977]; after 4 h 15 mM EDTA and 10 mM dithionite 10% activity and iron retained [Ruettinger 1977]
Storage in Pseudomonas oleovorans: -20°C, 1 month, under 50% activity retained [Griffith 1978]; -70°C, 12 days, over 90% activity retained [Griffith 1978]; -70°C, 6 months, over 50% activity retained [Griffith 1978]; 4°C, 5 days, under 50% activity retained [Griffith 1978]; -20°C, loss of 30% activity by freezing and subsequent thawing [May 1990]
Cloning in Pseudomonas oleovorans: expressed in Escherichia coli BL21(DE3)pLysS [Shanklin 2003]
Purification in Pseudomonas oleovorans: recombinant enzyme [Shanklin 2003]
Renaturation in Pseudomonas oleovorans: addition of dilauroylglyceryl-3-phosphorylcholine restores initial activity after treatment with sodium cholate and subsequent precipitation with ammonium sulfate [Ruettiger 1974]; ferrous ions restore activity after treatment with EDTA and dithionite [Ruettinger 1977, Griffith 1978]
Names used in Pseudomonas oleovorans: alkane omega-hydroxylase [Shanklin 2003]

Protein in Homo sapiens: studied in [Palmer 1993, Dierks 1998, Chang 1999, Hoch 2000, Kawashima 2000, Coon 2005, Antoun 2006, Morin 2008, Hardwick 2008, Inoue 2009, Fer 2008]
Natural substrates and products in Homo sapiens: arachidonic acid + NADPH + H+ + O2 -> 20-hydroxyeicosatetraenoic acid + NADP+ + H2O [Palmer 1993, Dierks 1998, Chang 1999, Hoch 2000]; n-alkane + NAD(P)H + H+ + O2 -> n-alkanol + NAD(P)+ + H2O [Palmer 1993, Dierks 1998, Chang 1999, Hoch 2000]; 20-hydroxyeicosatetraenoic acid modulates renal transport activities [Hoch 2000]
Substrates and products in Homo sapiens: (n-1)-alkanoate + NADPH + H+ + O2 -> (omega-1)-hydroxy-n-alkanoate + NADP+ + H2O [Palmer 1993]; arachidonic acid + NAD(P)H + H+ + O2 -> 20-hydroxyicosa-5,8,11,14-tetraenoic acid + NAD(P)+ + H2O [Palmer 1993, Hoch 2000, Kawashima 2000]; fatty acid + NAD(P)H + H+ + O2 -> omega-hydroxy fatty acid + NAD(P)+ + H2O (pig liver NADPH-P450 reductase and cytochrome b5 are part of the system) [Palmer 1993]; lauric acid + NAD(P)H + H+ + O2 -> 12-hydroxydodecanoic acid + NAD(P)+ + H2O [Palmer 1993, Dierks 1998, Chang 1999, Hoch 2000, Kawashima 2000, Antoun 2006]; palmitic acid + NAD(P)H + H+ + O2 -> 16-hydroxyhexadecanoic acid + NAD(P)+ + H2O [Palmer 1993, Kawashima 2000]; prostaglandin A1 + [reduced NADPH-hemoprotein reductase] + O2 -> ? [Palmer 1993]; fatty acid + NAD(P)H + H+ + O2 -> omega-hydroxy fatty acid + NAD(P)+ + H2O (3D-structure analysis, substrate pocket determination) [Chang 1999]; fatty acid + NAD(P)H + H+ + O2 -> omega-hydroxy fatty acid + NAD(P)+ + H2O (chain length C12-C16, arachidonic acid and oleic acid) [Hoch 2000]; fatty acid + NAD(P)H + H+ + O2 -> omega-hydroxy fatty acid + NAD(P)+ + H2O (medium-chain fatty acids) [Kawashima 2000]; fatty acid + NAD(P)H + H+ + O2 -> omega-hydroxy fatty acid + NAD(P)+ + H2O [Coon 2005]; arachidonic acid + NAD(P)H + H+ + O2 -> (5Z,8Z,11Z,14Z)-20-hydroxyeicosa-5,8,11,14-tetraenoic acid + NAD(P)+ + H2O (product formation relaxes distal human pulmonary arteries) [Morin 2008]; arachidonic acid + NAD(P)H + H+ + O2 -> (5Z,8Z,11Z,14Z)-20-hydroxyeicosa-5,8,11,14-tetraenoic acid + NAD(P)+ + H2O (the rate of metabolism by CYPA11 P450 is 10-100fold less as compared to lauric acid) [Hardwick 2008]; lauric acid + NAD(P)H + H+ + O2 -> 12-hydroxydodecanoic acid + NAD(P)+ + H2O (CYPA11 P450 efficiently and selectively omega-hydroxylates lauric acid) [Hardwick 2008]; CYP4A prefers to metabolize medium chain fatty acids (C10-C16) [Hardwick 2008]; palmitic acid + NAD(P)H + H+ + O2 -> 16-hydroxyhexadecanoic acid + NAD(P)+ + H2O (CYPA11 P450 shows less selectivity in the metabolism of palmitic acid where both omega and omega-1 products are produced) [Hardwick 2008]; stearic acid + NAD(P)H + H+ + O2 -> ? + NAD(P)+ + H2O [Hardwick 2008]; arachidonic acid + NAD(P)H + H+ + O2 -> (5Z,8Z,11Z,14Z)-20-hydroxyeicosa-5,8,11,14-tetraenoic acid + NAD(P)+ + H2O [Inoue 2009, Fer 2008]; 5,8,11-eicosatrienoic acid + NAD(P)H + H+ + O2 -> ? + NAD(P)+ + H2O [Fer 2008]; docosahexaenoic acid + NAD(P)H + H+ + O2 -> ? + NAD(P)+ + H2O [Fer 2008]
Substrates and products in Homo sapiens: eicosapentaenoic acid + NAD(P)H + H+ + O2 -> ? + NAD(P)+ + H2O (is less omega-hydroxylated than 5,8,11-eicosatrienoic acid and arachidonic acid) [Fer 2008]
Cofactors in Homo sapiens: NADPH [Palmer 1993, Chang 1999, Hoch 2000, Kawashima 2000]; NAD(P)H [Coon 2005, Hardwick 2008]; NAD(P)+ [Antoun 2006]
Metals and ions in Homo sapiens: Fe2+ (non-heme iron enzyme) [Coon 2005]
Activators (+) in Homo sapiens: dilauroylphosphatidylcholine (needs detergent) [Palmer 1993]
Inhibitors (-) in Homo sapiens: retinoic acid (0.005 mM, 56% reduction of activity) [Antoun 2006]; N-methylsulfonyl-12,12-dibromododec-11-enamide (specific inhibitor, results in an increased phenylephrine-induced tension) [Morin 2008]; (E)-N'-(4-butyl-2-methylphenyl)-N-hydroxyformimidamide (HET0016, almost completely abolishes hypotonic solutions- or 2,4,6-trinitrophenol-induced enhancement of receptor-activated cationic current I(TRPC6)) [Inoue 2009]; 17-octadecynoic acid (almost completely abolishes hypotonic solutions- or 2,4,6-trinitrophenol-induced enhancement of receptor-activated cationic current I(TRPC6)) [Inoue 2009]
KM in Homo sapiens: 0.029 mM for lauric acid (D323E mutant) [Dierks 1998]; 0.031 mM for lauric acid (E320A/D323E mutant) [Dierks 1998]; 0.036 mM for lauric acid (E320A mutant) [Dierks 1998]; 0.16 mM for lauric acid [Dierks 1998]; 0.057 mM for laurate (gene CYP4A11) [Kawashima 2000]; 0.228 mM for arachidonic acid [Hardwick 2008]
kcat in Homo sapiens: 0.00133 s-1 for PGA1 (omega-hydroxylation) [Palmer 1993]; 0.0025 s-1 for arachidonic acid ((omega-1)-hydroxylation) [Palmer 1993]; 0.0085 s-1 for lauric acid ((omega-1)-hydroxylation) [Palmer 1993]; 0.00917 s-1 for arachidonic acid (omega-hydroxylation) [Palmer 1993]; 0.0105 s-1 for palmitic acid ((omega-1)-hydroxylation) [Palmer 1993]; 0.0367 s-1 for palmitic acid (omega-hydroxylation) [Palmer 1993]; 0.163 s-1 for lauric acid (omega-hydroxylation) [Palmer 1993]; 0.013 s-1 for palmitate (omega-hydroxylation) [Kawashima 2000]; 0.245 s-1 for laurate (omega-hydroxylation) [Kawashima 2000]
Function in Homo sapiens: malfunction (several diseases are genetically linked to the expression of CYP4 gene polymorphic variants, which may link human susceptibility to diseases of lipid metabolism and the activation and resolution phases of inflammation) [Hardwick 2008]; metabolism (CYP4A functions in liver fatty acid metabolism) [Hardwick 2008]; physiological function (simultaneous operation of receptor and mechanical stimulations may synergistically amplify transmembrane Ca2+ mobilization through the activation of the non-voltage-gated Ca2+ entry/depolarization channel TRPC6, thereby enhancing the vascular tone via phospholipase C/diacylglycerol and phospholipase A(2)/omega-hydroxylase/20-hydroxyeicosatetraenoic acid pathways. Activation of the cytosolic phospholipase A(2)/omega-hydroxylase cascade and consequent production of 20-hydroxyeicosatetraenoic acid is essential for the mechanical enhancement of receptor-activated TRPC6 current/channel activity) [Inoue 2009]; metabolism (CYP4A11 is the least efficient CYP450 omega-hydroxylase in PUFA metabolism. PUFA hydroxylation by CYP4A11 is low and only slightly regiospecific) [Fer 2008]
Expression in Homo sapiens: down-regulated (in humans, the CYP4A11 gene is not induced by peroxisome proliferators) [Hardwick 2008]; up-regulated (CYP4A gene is altered in both lipid and inflammatory disorders, modest 2fold induction of the CYP4A11 gene by peroxisome proliferator in primary human hepatocytes) [Hardwick 2008]
Localisation in Homo sapiens: microsome [Antoun 2006, Fer 2008]; cytosol [Inoue 2009]
Source tissue in Homo sapiens: renal cortex [Palmer 1993, Hoch 2000]; hepatoma cell line [Antoun 2006]; liver [Antoun 2006, Hardwick 2008]; pulmonary artery (distal) [Morin 2008]; hepatocyte [Hardwick 2008]; kidney (CYP4A11 is one of the major kidney CYP4 P450s) [Hardwick 2008]; HEK-293 cell [Inoue 2009]
Variants in Homo sapiens: D323E (gene CYP4A1) [Dierks 1998]; E320A (gene CYP4A1) [Dierks 1998]; E320A/D323E (gene CYP4A1) [Dierks 1998]
Molecular weight in Homo sapiens: 52000 Da (Western blot analysis) [Morin 2008]
Temperature optimum in Homo sapiens: 37 °C (assay conditions) [Palmer 1993]
Cloning in Homo sapiens: expressed in Escherichia coli , human gene CYP4AII [Palmer 1993]; expressed in Escherichia coli XL-1 blue, human gene CYP4A1 [Dierks 1998]; expressed in Escherichia coli, human gene CYP4A11 [Hoch 2000, Kawashima 2000]; baculovirus expressed human CYP4A11 [Hardwick 2008]
Application in Homo sapiens: drug development (CYP4A may be a therapeutic target in the control of inflammatory, vascular, and liver diseases, as well as peroxisome disorders of fatty acid metabolism) [Hardwick 2008]
Names used in Homo sapiens: Fatty acid omega-hydroxylase [Coon 2005, Antoun 2006]; CYP4A11 [Antoun 2006, Fer 2008]; CYP450 4A omega-hydroxylase [Morin 2008]; CYP4A [Morin 2008, Hardwick 2008]; cytochrome P-450 omega-hydroxylase [Morin 2008]; omega-hydroxylase [Morin 2008]; CYP4 P450 [Hardwick 2008]; CYPA11 P450 [Hardwick 2008]; cytochrome P450 omega hydroxylase [Hardwick 2008]; omega hydroxylase [Inoue 2009]; CYP450 omega-hydroxylase [Fer 2008]

References:
[Peterson 1967] Peterson, J.A.; Kusunose, M.; Kusunose, E.; Coon, M.J. Enzymatic omega-oxidation. II. Function of rubredoxin as the electron carrier in omega-hydroxylation (1967), J. Biol. Chem., 242, 4334-4340.
[McKenna 1970] McKenna, E.J.; Coon, M.J. Enzymatic omega-oxidation. IV. Purification and properties of the omega-hydroxylase of Pseudomonas oleovorans (1970), J. Biol. Chem., 245, 3882-3889.
[Ruettiger 1974] Ruettiger, R.T.; Olson, S.T.; Boyer, R.F.; Coon, M.J. Identification of the omega-hydroxylase of Pseudomonas oleovorans as a nonheme iron protein requiring phospholipid for catalytic activity (1974), Biochem. Biophys. Res. Commun., 57, 1011-1017.
[Ruettinger 1977] Ruettinger, R.T.; Griffith, G.R.; Coon, M.J. Characterization of the omega-hydroxylase of Pseudomonas oleovorans as a nonheme iron protein (1977), Arch. Biochem. Biophys., 183, 528-537.
[Griffith 1978] Griffith, G.R.; Ruettinger, R.T.; McKenna, E.J.; Coon, M.J. Fatty acid omega-hydroxylase (alkane hydroxylase) from Pseudomonas oleovorans (1978), Methods Enzymol., 53, 356-360.
[May 1990] May, S.W.; Katopodis, A.G. Hydrocarbon monooxygenase system of Pseudomonas oleovorans (1990), Methods Enzymol., 188, 3-9.
[Palmer 1993] Palmer, C.N.A.; Richardson, T.H.; Griffin, K.J.; Hsu, M.H.; Muerhoff, A.S.; Clark, J.E.; Johnson, E.F. Characterization of a cDNA encoding a human kidney cytochrome P-450 4A fatty acid omega-hydroxylase and the cognate enzyme expressed in Escherichia coli (1993), Biochim. Biophys. Acta, 1172, 161-166.
[Dierks 1998] Dierks, E.A.; Davis, S.C.; Ortiz de Montellano, P.R. Glu-325 and Asp-328 are determinants of the cyp4A1 hydroxylation regiospecificity and resistance to inactivation by 1-aminobenzotriazole (1998), Biochemistry, 37, 1839-1847.
[Chang 1999] Chang, Y.T.; Loew, G.H. Homology modeling and substrate binding study of human CYP4A11 enzyme (1999), Proteins, 34, 403-415.
[Hoch 2000] Hoch, U.; Zhang, Z.; Kroetz, D.L.; Ortiz de Montellano, P.R. Structural determination of the substrate specificities and regioselectivities of the rat and human fatty acid omega-hydroxylases (2000), Arch. Biochem. Biophys., 373, 63-71.
[Kawashima 2000] Kawashima, H.; Naganuma, T.; Kusunose, E.; Kono, T.; Yasumoto, R.; Sugimura, K.; Kishimoto, T. Human fatty acid omega-hydroxylase, CYP4A11: determination of complete genomic sequence and characterization of purified recombinant protein (2000), Arch. Biochem. Biophys., 378, 333-339.
[Smith 2004] Smith, C.A.; Hyman, M.R. Oxidation of methyl tert-butyl ether by alkane hydroxylase in dicyclopropylketone-induced and n-octane-grown Pseudomonas putida GPo1 (2004), Appl. Environ. Microbiol., 70, 4544-4550.
[Shanklin 2003] Shanklin, J.; Whittle, E. Evidence linking the Pseudomonas oleovorans alkane omega-hydroxylase, an integral membrane diiron enzyme, and the fatty acid desaturase family (2003), FEBS Lett., 545, 188-192.
[Rojo 2005] Rojo, F. Specificity at the end of the tunnel: Understanding substrate length discrimination by the AlkB alkane hydroxylase (2005), J. Bacteriol., 187, 19-22.
[van Beilen 2005a] van Beilen, J.B.; Smits, T.H.; Roos, F.F.; Brunner, T.; Balada, S.B.; Rothlisberger, M.; Witholt, B. Identification of an amino acid position that determines the substrate range of integral membrane alkane hydroxylases (2005), J. Bacteriol., 187, 85-91.
[Nieder 1975] Nieder, M.; Shapiro, J. Physiological function of the Pseudomonas putida PpG6 (Pseudomonas oleovorans) alkane hydroxylase: monoterminal oxidation of alkanes and fatty acids (1975), J. Bacteriol., 122, 93-98.
[Johnson 2006] Johnson, E.L.; Hyman, M.R. Propane and n-butane oxidation by Pseudomonas putida GPo1 (2006), Appl. Environ. Microbiol., 72, 950-952.
[Coon 2005] Coon, M.J. Omega oxygenases: Nonheme-iron enzymes and P450 cytochromes (2005), Biochem. Biophys. Res. Commun., 338, 378-385.
[Antoun 2006] Antoun, J.; Amet, Y.; Simon, B.; Dreano, Y.; Corlu, A.; Corcos, L.; Salaun, J.P.; Plee-Gautier, E. CYP4A11 is repressed by retinoic acid in human liver cells (2006), FEBS Lett., 580, 3361-3367.
[Bertrand 2005] Bertrand, E.; Sakai, R.; Rozhkova-Novosad, E.; Moe, L.; Fox, B.G.; Groves, J.T.; Austin, R.N. Reaction mechanisms of non-heme diiron hydroxylases characterized in whole cells (2005), J. Inorg. Biochem., 99, 1998-2006.
[Morin 2008] Morin, C.; Guibert, C.; Sirois, M.; Echave, V.; Gomes, M.M.; Rousseau, E. Effects of omega-hydroxylase product on distal human pulmonary arteries (2008), Am. J. Physiol. Heart Circ. Physiol., 294, H1435-H1443.
[Hardwick 2008] Hardwick, J.P. Cytochrome P450 omega hydroxylase (CYP4) function in fatty acid metabolism and metabolic diseases (2008), Biochem. Pharmacol., 75, 2263-2275.
[Inoue 2009] Inoue, R.; Jensen, L.J.; Jian, Z.; Shi, J.; Hai, L.; Lurie, A.I.; Henriksen, F.H.; Salomonsson, M.; Morita, H.; Kawarabayashi, Y.; Mori, M.; Mori, Y.; Ito, Y. Synergistic activation of vascular TRPC6 channel by receptor and mechanical stimulation via phospholipase C/diacylglycerol and phospholipase A2/omega-hydroxylase/20-HETE pathways (2009), Circ. Res., 104, 1399-1409.
[Fer 2008] Fer, M.; Corcos, L.; Dreano, Y.; Plee-Gautier, E.; Salaün, J.; Berthou, F.; Amet, Y. Cytochromes P450 from family 4 are the main omega hydroxylating enzymes in humans: CYP4F3B is the prominent player in PUFA metabolism (2008), J. Lipid Res., 49, 2379-2389.
[Ramu 2011] Ramu, R.; Chang, C.; Chou, H.; Wu, L.; Chiang, C.; Yu, S. Regio-selective hydroxylation of gem-difluorinated octanes by alkane hydroxylase (AlkB) (2011), Tetrahedron Lett., 52, 2950-2953.
[Xie 2011] Xie, M.; Alonso, H.; Roujeinikova, A. An improved procedure for the purification of catalytically active alkane hydroxylase from Pseudomonas putida GPo1 (2011), Appl. Biochem. Biotechnol., 165, 823-831.
[Alonso 2012] Alonso, H.; Roujeinikova, A. Characterization and two-dimensional crystallization of membrane component AlkB of the medium-chain alkane hydroxylase system from Pseudomonas putida GPo1 (2012), Appl. Environ. Microbiol., 78, 7946-7953.
[Alonso 2014] Alonso, H.; Kleifeld, O.; Yeheskel, A.; Ong, P.C.; Liu, Y.C.; Stok, J.E.; De Voss, J.J.; Roujeinikova, A. Structural and mechanistic insight into alkane hydroxylation by Pseudomonas putida AlkB (2014), Biochem. J., 460, 283-293 .
[de Sousa 2017] de Sousa, B.G.; Oliveira, J.I.N.; Albuquerque, E.L.; Fulco, U.L.; Amaro, V.E.; Blaha, C.A.G. Molecular modelling and quantum biochemistry computations of a naturally occurring bioremediation enzyme Alkane hydroxylase from Pseudomonas putida P1 (2017), J. Mol. Graph. Model., 77, 232-239 .
[Tsai 2017] Tsai, Y.F.; Luo, W.I.; Chang, J.L.; Chang, C.W.; Chuang, H.C.; Ramu, R.; Wei, G.T.; Zen, J.M.; Yu, S.S. Electrochemical hydroxylation of C3-C12 n-alkanes by recombinant alkane hydroxylase (AlkB) and rubredoxin-2 (AlkG) from Pseudomonas putida GPo1 (2017), Sci. Rep., 7, 8369 .